Subunit: SLC13A5
Organism: Homo sapiens

Complexes listed under this subunit:
- SLC13A5 x2 [PDB; PDB:8uvh, PDB:8uvb, PDB:7jsk, PDB:7jsj]